A biochemical reaction

## Equation
2 ATP + 2 Cob(II)alamin + [Reduced NADPH---hemoprotein reductase] <=> 2 Diphosphate + 2 Orthophosphate + 2 Cobamide coenzyme + [Oxidized NADPH---hemoprotein reductase]

## Compounds
  ATP (C00002, C10H16N5O13P3)
  Orthophosphate (C00009, H3PO4)
  Diphosphate (C00013, H4P2O7)
  Cobamide coenzyme (C00194, C72H100CoN18O17P)
  Cob(II)alamin (C00541, C62H88CoN13O14P)
  [Reduced NADPH---hemoprotein reductase] (C03024)
  [Oxidized NADPH---hemoprotein reductase] (C03161)

The reaction described above: ATP:cob(II)alamin Cobeta-adenosyltransferase (diphosphate-forming)
KEGG reaction R12945

## Enzymes
  corrinoid adenosyltransferase EutT (EC 2.5.1.154)
